Type: protein
Organism: Homo sapiens

Curated causal relations that act on it:
STUB1 (E3 ubiquitin-protein ligase CHIP) up-regulates the activity of [this protein] by ubiquitination.
  Evidence (PMID 33658435; Homo sapiens): Then, by an in vivo ubiquitination assay under denaturing conditions (hereafter, all in vivo ubiquitination assays were carried out under denaturing conditions), we determined whether CHIP ubiquitinates [this protein]. We also show that CHIP works together with BAP1 to enhance the stabilization of [this protein], leading to its chromatin binding.

Regulated entity: INO80
Identifier: Q9ULG1
Protein name: Chromatin-remodeling ATPase INO80